Pathway figure: Differential expression of hormone signaling pathway genes in PhARF5- and PhARF19a-silenced petunias
Paper: Functional Divergence of the Closely Related Genes PhARF5 and PhARF19a in Petunia hybrida Flower Formation and Hormone Signaling. Yiqing Ding, et al. Int J Mol Sci. 2024 Nov;25(22). PMC11594976, F7
Candidate Homo sapiens genes, from OCR of the figure and alias matching: BIN2, BAK1, 108348016, TF, NPR1, EBF1, EBF2

Caption: Differential expression of hormone signaling pathway genes in PhARF5- and PhARF19a-silenced petunias. Heatmap representation of differentially expressed genes (DEGs) in various hormone signaling pathways of auxin, brassinosteroid, jasmonic acid, cytokinin, gibberellic acid, salicylic acid, abscisic acid, ethylene in pTRV2-GFP (control), pTRV2-PhARF5, and pTRV2-PhARF19a-silenced petunias. Auxin signaling pathway: AUX1 (Auxin Resistant 1), TIR1 (Transport Inhibitor Response 1), AUX/IAA (Auxin/Indole-3-Acetic Acid), ARF (auxin response factor), GH3 (Gretchen Hagen 3), and SAUR (Small Auxin-Up RNA); Brassinosteroid signaling pathway: BRI1 (Brassinosteroid Insensitive 1), BAK1 (BRI1-Associated Receptor Kinase 1), BSKs (Brassinosteroid-Signaling Kinases), BIN2 (Brassinosteroid Insensitive 2), BZR1/BES1 (Brassinazole Resistant 1/BRI1-EMS-Suppressor 1), CYCD3 (Cyclin D3); Jasmonic Acid Signaling Pathway: COI1 (Coronatine Insensitive 1), JAZs (Jasmonate ZIM-Domain Proteins), and MYC2 (Myelocytomatosis 2); Cytokinin Signaling Pathway: CRE1 (Cytokinin Response 1), AHK2 and AHK3 (Histidine Kinase 2 and 3), AHPs (Histidine-Containing Phosphotransfer Proteins), B-ARRs (Type-B Response Regulators), and A-ARRs (Type-A Response Regulators); Gibberellic Acid Signaling Pathway: GA2ox (Gibberellin 2-Oxidase), GID1 (Gibberellin Insensitive Dwarf 1), DELLA (DELLA Protein), and GID2 (Gibberellin Insensitive Dwarf 2); Salicylic Acid Signaling Pathway: NPR1 (Nonexpresser of Pathogenesis-Related Genes 1), TGAs (TGA Transcription Factors), and PR-1 (Pathogenesis-Related Protein 1); Abscisic Acid Signaling Pathway: PYR/PYL (Pyrabactin Resistance/Pyrabactin Resistance-Like), PP2C (Protein Phosphatase 2C), SnRK2 (Snf1-Related Protein Kinase 2), and ABF (Abscisic Acid-Responsive Element-Binding Factor); Ethylene Signaling Pathway: ETR1/2 (Ethylene Receptor 1/2), CTR1 (Constitutive Triple Response 1), EIN2 (Ethylene Insensitive 2), EIN3/EILs (Ethylene Insensitive 3/Ethylene Insensitive-Like), ERFs (Ethylene Response Factors), and EBF1/2 (EIN3-Binding F-Box 1/2)
